Dentin matrix acidic phosphoprotein 1 (gene DMP1, UniProt Q13316, HMDBP07649, locus 4q21); also called DMP-1, Dentin matrix protein 1

Organism: Homo sapiens
Location: Nucleus; Cytoplasm; Secreted; extracellular space; extracellular matrix
General function: Involved in ossification
Specific function: May have a dual function during osteoblast differentiation. In the nucleus of undifferentiated osteoblasts, unphosphorylated form acts as a transcriptional component for activation of osteoblast-specific genes like osteocalcin. During the osteoblast to osteocyte transition phase it is phosphorylated and exported into the extracellular matrix, where it regulates nucleation of hydroxyapatite
Domains: DMP1 (PF07263)

Associated metabolites:
Calcium

Gene Ontology:
Process: cellular component organization at cellular level; multicellular organismal process; extracellular structure organization; cellular process; ossification; extracellular matrix organization

References:
PMID 15489334, PMID 9177774, PMID 8586437, PMID 12615915, PMID 17033625, PMID 17033621